# holo-ACP synthase
KEGG ortholog K05964
Symbol: citX
EC: 2.7.7.61

Reactions catalysed
  2'-(5-Triphosphoribosyl)-3'-dephospho-CoA + Apo-[acyl-carrier protein] <=> Acyl-carrier protein + Diphosphate (R10706)

Pathways
  Two-component system (map02020)

Functional classification
  Enzymes > 2. Transferases > 2.7  Transferring phosphorus-containing groups > 2.7.7  Nucleotidyltransferases > 2.7.7.61  citrate lyase holo-[acyl-carrier protein] synthase

Genes in model organisms
  Escherichia coli K-12 MG1655: citX

Cross-references
  COG: COG3697
  GO: 0050519

References
  Schneider K et al. Identification of triphosphoribosyl-dephospho-CoA as precursor of the citrate lyase prosthetic group. FEBS Lett 483:165-8 (2000) PMID:11042274
